Organism: Salmonella paratyphi C (strain RKS4594)

Sub-pathway: NH(3) and pyruvate from D-alanine
Step 1 of 1: D-amino acid dehydrogenase, gene dadA (SPC_1926), UniProt C0Q330, EC 1.4.99.-
  a D-alpha-amino acid + A + H2O = a 2-oxocarboxylate + AH2 + NH4(+) [RHEA:18125]
  Cofactors: FAD
  Function: Oxidative deamination of D-amino acids.

Pathway: D-alanine degradation (amino-acid degradation) in Salmonella paratyphi C (strain RKS4594).
